Caption: Reaction mechanism of hOGG1 and sequence alignment of related proteins. (A) Overall reaction pathway and the respective functions of hOGG1 (glycosylase and AP-lyase activities). (B) Sequence alignment of hOGG1 and related proteins. They are classified into monofunctional/bifunctional groups. Highly conserved residues in hOGG1 (K249 and D268) are boxed. (C) Mechanism that was proposed elsewhere [13]. (D) Mechanism that was proposed in [9]. (E) Mechanism proposed by authors of [15]. In panels (C)–(E), only the glycosylase step is shown
Paper: Capturing a glycosylase reaction intermediate in DNA repair by freeze-trapping of a pH-responsive hOGG1 mutant. Masaki Unno, et al. Nucleic Acids Res. 2025 Aug 12;53(14). PMC12318605, F1
Pathway figure: Reaction mechanism of hOGG1 and sequence alignment of related proteins
